Arsenic (part 10 of 41)
Homo sapiens, Comparative Toxicogenomics Database, MeSH D001151

- [sodium arsenite results in increased abundance of Arsenic] which results in increased expression of CTSL mRNA (PMID 39836092)
- [[sodium arsenite results in increased abundance of Arsenic] co-treated with [manganese chloride results in increased abundance of Manganese]] results in decreased expression of CTXN1 mRNA (PMID 39836092)
- [sodium arsenite results in increased abundance of Arsenic] which results in decreased expression of CTXN1 mRNA (PMID 39836092)
- [sodium arsenite results in increased abundance of Arsenic] which results in decreased expression of CUL4A mRNA (PMID 39836092)
- [[sodium arsenite results in increased abundance of Arsenic] co-treated with [manganese chloride results in increased abundance of Manganese]] results in decreased expression of CUL4B mRNA (PMID 39836092)
- [[sodium arsenite results in increased abundance of Arsenic] co-treated with [manganese chloride results in increased abundance of Manganese]] results in decreased expression of CUX1 mRNA (PMID 39836092)
- [sodium arsenite results in increased abundance of Arsenic] which results in decreased expression of CUX1 mRNA (PMID 39836092)
- [sodium arsenate results in increased abundance of Arsenic] which results in increased expression of CUX2 mRNA (PMID 32525701)
- [[sodium arsenite results in increased abundance of Arsenic] co-treated with [manganese chloride results in increased abundance of Manganese]] results in increased expression of CWC15 mRNA (PMID 39836092)
- [sodium arsenite results in increased abundance of Arsenic] which results in increased expression of CWC22 mRNA (PMID 39836092)
- [sodium arsenite results in increased abundance of Arsenic] which results in increased expression of CWC27 mRNA (PMID 39836092)
- [sodium arsenate results in increased abundance of Arsenic] which results in decreased expression of CWH43 mRNA (PMID 32525701)
- [[sodium arsenite results in increased abundance of Arsenic] co-treated with [manganese chloride results in increased abundance of Manganese]] results in decreased expression of CXCL12 mRNA (PMID 39836092)
- [sodium arsenite results in increased abundance of Arsenic] which results in decreased expression of CXCL12 mRNA (PMID 39836092)
- [[sodium arsenite results in increased abundance of Arsenic] co-treated with [manganese chloride results in increased abundance of Manganese]] results in increased expression of CXCL16 mRNA (PMID 39836092)
- [sodium arsenite results in increased abundance of Arsenic] which results in increased expression of CXCL16 mRNA (PMID 39836092)
- Fluorides inhibits the reaction [Arsenic results in decreased expression of CXCL5 mRNA] (PMID 19962721)
- 2,2',4,4'-tetrabromodiphenyl ether promotes the reaction [[sodium arsenite results in increased abundance of Arsenic] which results in increased expression of CXCL6 mRNA] (PMID 39922519)
- [sodium arsenite results in increased abundance of Arsenic] promotes the reaction [2,2',4,4'-tetrabromodiphenyl ether results in increased expression of CXCL6 mRNA] (PMID 39922519)
- [sodium arsenite results in increased abundance of Arsenic] which results in increased expression of CXCL6 mRNA (PMID 36989998, 39922519)
- 2,2',4,4'-tetrabromodiphenyl ether promotes the reaction [[sodium arsenite results in increased abundance of Arsenic] which results in increased expression of CXCL8 mRNA] (PMID 39922519)
- 2-(4-morpholinyl)-8-phenyl-4H-1-benzopyran-4-one inhibits the reaction [CXCL8 protein promotes the reaction [[sodium arsenite results in increased abundance of Arsenic] which results in increased expression of SNAI1 protein]] (PMID 33396024)
- 2-(4-morpholinyl)-8-phenyl-4H-1-benzopyran-4-one inhibits the reaction [CXCL8 protein promotes the reaction [[sodium arsenite results in increased abundance of Arsenic] which results in increased expression of SNAI2 protein]] (PMID 33396024)
- 2-(4-morpholinyl)-8-phenyl-4H-1-benzopyran-4-one inhibits the reaction [CXCL8 protein promotes the reaction [[sodium arsenite results in increased abundance of Arsenic] which results in increased expression of TWIST1 protein]] (PMID 33396024)
- 2-(4-morpholinyl)-8-phenyl-4H-1-benzopyran-4-one inhibits the reaction [CXCL8 protein promotes the reaction [[sodium arsenite results in increased abundance of Arsenic] which results in increased expression of VIM protein]] (PMID 33396024)
- Arsenic affects the reaction [GSTO1 gene alternative form results in increased expression of CXCL8 mRNA] (PMID 22293942)
- CXCL8 protein affects the reaction [[sodium arsenite results in increased abundance of Arsenic] which affects the expression of PCNA protein] (PMID 33396024)
- CXCL8 protein affects the reaction [[sodium arsenite results in increased abundance of Arsenic] which affects the phosphorylation of ERBB2 protein] (PMID 33396024)
- CXCL8 protein promotes the reaction [[sodium arsenite results in increased abundance of Arsenic] which results in increased expression of ERBB2 protein] (PMID 33396024)
- CXCL8 protein promotes the reaction [[sodium arsenite results in increased abundance of Arsenic] which results in increased expression of SNAI1 mRNA] (PMID 33396024)
- CXCL8 protein promotes the reaction [[sodium arsenite results in increased abundance of Arsenic] which results in increased expression of SNAI1 protein] (PMID 33396024)
- CXCL8 protein promotes the reaction [[sodium arsenite results in increased abundance of Arsenic] which results in increased expression of SNAI2 mRNA] (PMID 33396024)
- CXCL8 protein promotes the reaction [[sodium arsenite results in increased abundance of Arsenic] which results in increased expression of SNAI2 protein] (PMID 33396024)
- CXCL8 protein promotes the reaction [[sodium arsenite results in increased abundance of Arsenic] which results in increased expression of TWIST1 mRNA] (PMID 33396024)
- CXCL8 protein promotes the reaction [[sodium arsenite results in increased abundance of Arsenic] which results in increased expression of TWIST1 protein] (PMID 33396024)
- CXCL8 protein promotes the reaction [[sodium arsenite results in increased abundance of Arsenic] which results in increased expression of VIM mRNA] (PMID 33396024)
- CXCL8 protein promotes the reaction [[sodium arsenite results in increased abundance of Arsenic] which results in increased expression of VIM protein] (PMID 33396024)
- CXCL8 protein promotes the reaction [[sodium arsenite results in increased abundance of Arsenic] which results in increased phosphorylation of MAPK1 protein] (PMID 33396024)
- CXCL8 protein promotes the reaction [[sodium arsenite results in increased abundance of Arsenic] which results in increased phosphorylation of MAPK3 protein] (PMID 33396024)
- CXCL8 protein promotes the reaction [[sodium arsenite results in increased abundance of Arsenic] which results in increased phosphorylation of STAT3 protein] (PMID 33396024)
- ERBB2 protein promotes the reaction [[sodium arsenite results in increased abundance of Arsenic] which results in increased expression of CXCL8 mRNA] (PMID 33396024)
- ERBB2 protein promotes the reaction [[sodium arsenite results in increased abundance of Arsenic] which results in increased secretion of CXCL8 protein] (PMID 33396024)
- Lapatinib affects the reaction [CXCL8 protein affects the reaction [[sodium arsenite results in increased abundance of Arsenic] which affects the expression of PCNA protein]] (PMID 33396024)
- Lapatinib inhibits the reaction [CXCL8 protein promotes the reaction [[sodium arsenite results in increased abundance of Arsenic] which results in increased expression of SNAI1 mRNA]] (PMID 33396024)
- Lapatinib inhibits the reaction [CXCL8 protein promotes the reaction [[sodium arsenite results in increased abundance of Arsenic] which results in increased expression of SNAI1 protein]] (PMID 33396024)
- Lapatinib inhibits the reaction [CXCL8 protein promotes the reaction [[sodium arsenite results in increased abundance of Arsenic] which results in increased expression of SNAI2 mRNA]] (PMID 33396024)
- Lapatinib inhibits the reaction [CXCL8 protein promotes the reaction [[sodium arsenite results in increased abundance of Arsenic] which results in increased expression of SNAI2 protein]] (PMID 33396024)
- Lapatinib inhibits the reaction [CXCL8 protein promotes the reaction [[sodium arsenite results in increased abundance of Arsenic] which results in increased expression of TWIST1 mRNA]] (PMID 33396024)
- Lapatinib inhibits the reaction [CXCL8 protein promotes the reaction [[sodium arsenite results in increased abundance of Arsenic] which results in increased expression of TWIST1 protein]] (PMID 33396024)
- Lapatinib inhibits the reaction [CXCL8 protein promotes the reaction [[sodium arsenite results in increased abundance of Arsenic] which results in increased expression of VIM mRNA]] (PMID 33396024)
- Lapatinib inhibits the reaction [CXCL8 protein promotes the reaction [[sodium arsenite results in increased abundance of Arsenic] which results in increased expression of VIM protein]] (PMID 33396024)
- Lapatinib inhibits the reaction [CXCL8 protein promotes the reaction [[sodium arsenite results in increased abundance of Arsenic] which results in increased phosphorylation of MAPK1 protein]] (PMID 33396024)
- Lapatinib inhibits the reaction [CXCL8 protein promotes the reaction [[sodium arsenite results in increased abundance of Arsenic] which results in increased phosphorylation of MAPK3 protein]] (PMID 33396024)
- Lapatinib inhibits the reaction [CXCL8 protein promotes the reaction [[sodium arsenite results in increased abundance of Arsenic] which results in increased phosphorylation of STAT3 protein]] (PMID 33396024)
- Lapatinib inhibits the reaction [[sodium arsenite results in increased abundance of Arsenic] which results in increased expression of CXCL8 mRNA] (PMID 33396024)
- Lapatinib inhibits the reaction [[sodium arsenite results in increased abundance of Arsenic] which results in increased secretion of CXCL8 protein] (PMID 33396024)
- Lithium Chloride inhibits the reaction [ERBB2 protein promotes the reaction [[sodium arsenite results in increased abundance of Arsenic] which results in increased expression of CXCL8 mRNA]] (PMID 33396024)
- Lithium Chloride inhibits the reaction [ERBB2 protein promotes the reaction [[sodium arsenite results in increased abundance of Arsenic] which results in increased secretion of CXCL8 protein]] (PMID 33396024)
- Lithium Chloride inhibits the reaction [[sodium arsenite results in increased abundance of Arsenic] which results in increased expression of CXCL8 mRNA] (PMID 33396024)
- Lithium Chloride inhibits the reaction [[sodium arsenite results in increased abundance of Arsenic] which results in increased secretion of CXCL8 protein] (PMID 33396024)
- LY 290042 inhibits the reaction [CXCL8 protein promotes the reaction [[sodium arsenite results in increased abundance of Arsenic] which results in increased expression of SNAI1 mRNA]] (PMID 33396024)
- LY 290042 inhibits the reaction [CXCL8 protein promotes the reaction [[sodium arsenite results in increased abundance of Arsenic] which results in increased expression of SNAI2 mRNA]] (PMID 33396024)
- LY 290042 inhibits the reaction [CXCL8 protein promotes the reaction [[sodium arsenite results in increased abundance of Arsenic] which results in increased expression of TWIST1 mRNA]] (PMID 33396024)
- LY 290042 inhibits the reaction [CXCL8 protein promotes the reaction [[sodium arsenite results in increased abundance of Arsenic] which results in increased expression of VIM mRNA]] (PMID 33396024)
- LY 290042 inhibits the reaction [CXCL8 protein promotes the reaction [[sodium arsenite results in increased abundance of Arsenic] which results in increased expression of VIM protein]] (PMID 33396024)
- LY 290042 inhibits the reaction [ERBB2 protein promotes the reaction [[sodium arsenite results in increased abundance of Arsenic] which results in increased expression of CXCL8 mRNA]] (PMID 33396024)
- LY 290042 inhibits the reaction [ERBB2 protein promotes the reaction [[sodium arsenite results in increased abundance of Arsenic] which results in increased secretion of CXCL8 protein]] (PMID 33396024)
- LY 290042 inhibits the reaction [[sodium arsenite results in increased abundance of Arsenic] which results in increased expression of CXCL8 mRNA] (PMID 33396024)
- LY 290042 inhibits the reaction [[sodium arsenite results in increased abundance of Arsenic] which results in increased secretion of CXCL8 protein] (PMID 33396024)
- pyrazolanthrone inhibits the reaction [ERBB2 protein promotes the reaction [[sodium arsenite results in increased abundance of Arsenic] which results in increased expression of CXCL8 mRNA]] (PMID 33396024)
- pyrazolanthrone inhibits the reaction [ERBB2 protein promotes the reaction [[sodium arsenite results in increased abundance of Arsenic] which results in increased secretion of CXCL8 protein]] (PMID 33396024)
- pyrazolanthrone inhibits the reaction [[sodium arsenite results in increased abundance of Arsenic] which results in increased expression of CXCL8 mRNA] (PMID 33396024)
- pyrazolanthrone inhibits the reaction [[sodium arsenite results in increased abundance of Arsenic] which results in increased secretion of CXCL8 protein] (PMID 33396024)
- SB 203580 inhibits the reaction [ERBB2 protein promotes the reaction [[sodium arsenite results in increased abundance of Arsenic] which results in increased expression of CXCL8 mRNA]] (PMID 33396024)
- SB 203580 inhibits the reaction [ERBB2 protein promotes the reaction [[sodium arsenite results in increased abundance of Arsenic] which results in increased secretion of CXCL8 protein]] (PMID 33396024)
- SB 203580 inhibits the reaction [[sodium arsenite results in increased abundance of Arsenic] which results in increased expression of CXCL8 mRNA] (PMID 33396024)
- SB 203580 inhibits the reaction [[sodium arsenite results in increased abundance of Arsenic] which results in increased secretion of CXCL8 protein] (PMID 33396024)
- [sodium arsenite results in increased abundance of Arsenic] which results in increased expression of CXCL8 mRNA (PMID 33396024, 36989998, 39922519)
- [sodium arsenite results in increased abundance of Arsenic] which results in increased secretion of CXCL8 protein (PMID 33396024)
- stattic affects the reaction [CXCL8 protein affects the reaction [[sodium arsenite results in increased abundance of Arsenic] which affects the expression of PCNA protein]] (PMID 33396024)
- stattic inhibits the reaction [CXCL8 protein promotes the reaction [[sodium arsenite results in increased abundance of Arsenic] which results in increased expression of SNAI1 mRNA]] (PMID 33396024)
- stattic inhibits the reaction [CXCL8 protein promotes the reaction [[sodium arsenite results in increased abundance of Arsenic] which results in increased expression of SNAI2 mRNA]] (PMID 33396024)
- stattic inhibits the reaction [CXCL8 protein promotes the reaction [[sodium arsenite results in increased abundance of Arsenic] which results in increased expression of TWIST1 mRNA]] (PMID 33396024)
- stattic inhibits the reaction [CXCL8 protein promotes the reaction [[sodium arsenite results in increased abundance of Arsenic] which results in increased expression of VIM mRNA]] (PMID 33396024)
- U 0126 affects the reaction [CXCL8 protein affects the reaction [[sodium arsenite results in increased abundance of Arsenic] which affects the expression of PCNA protein]] (PMID 33396024)
- U 0126 inhibits the reaction [CXCL8 protein promotes the reaction [[sodium arsenite results in increased abundance of Arsenic] which results in increased expression of SNAI1 mRNA]] (PMID 33396024)
- U 0126 inhibits the reaction [CXCL8 protein promotes the reaction [[sodium arsenite results in increased abundance of Arsenic] which results in increased expression of SNAI1 protein]] (PMID 33396024)
- U 0126 inhibits the reaction [CXCL8 protein promotes the reaction [[sodium arsenite results in increased abundance of Arsenic] which results in increased expression of SNAI2 mRNA]] (PMID 33396024)
- U 0126 inhibits the reaction [CXCL8 protein promotes the reaction [[sodium arsenite results in increased abundance of Arsenic] which results in increased expression of SNAI2 protein]] (PMID 33396024)
- U 0126 inhibits the reaction [CXCL8 protein promotes the reaction [[sodium arsenite results in increased abundance of Arsenic] which results in increased expression of TWIST1 mRNA]] (PMID 33396024)
- U 0126 inhibits the reaction [CXCL8 protein promotes the reaction [[sodium arsenite results in increased abundance of Arsenic] which results in increased expression of TWIST1 protein]] (PMID 33396024)
- U 0126 inhibits the reaction [CXCL8 protein promotes the reaction [[sodium arsenite results in increased abundance of Arsenic] which results in increased expression of VIM mRNA]] (PMID 33396024)
- U 0126 inhibits the reaction [CXCL8 protein promotes the reaction [[sodium arsenite results in increased abundance of Arsenic] which results in increased expression of VIM protein]] (PMID 33396024)
- U 0126 inhibits the reaction [ERBB2 protein promotes the reaction [[sodium arsenite results in increased abundance of Arsenic] which results in increased expression of CXCL8 mRNA]] (PMID 33396024)
- U 0126 inhibits the reaction [ERBB2 protein promotes the reaction [[sodium arsenite results in increased abundance of Arsenic] which results in increased secretion of CXCL8 protein]] (PMID 33396024)
- U 0126 inhibits the reaction [[sodium arsenite results in increased abundance of Arsenic] which results in increased expression of CXCL8 mRNA] (PMID 33396024)
- U 0126 inhibits the reaction [[sodium arsenite results in increased abundance of Arsenic] which results in increased secretion of CXCL8 protein] (PMID 33396024)
- CXCR1 gene SNP affects the susceptibility to Arsenic (PMID 29751399)
- [CXCR1 gene SNP affects the susceptibility to Arsenic] which affects the abundance of Arsenicals (PMID 29751399)
- [Arsenic co-treated with Fluorides] results in decreased expression of CXCR5 mRNA (PMID 19962721)
- [[sodium arsenite results in increased abundance of Arsenic] co-treated with [manganese chloride results in increased abundance of Manganese]] results in decreased expression of CXXC1 mRNA (PMID 39836092)
- [sodium arsenite results in increased abundance of Arsenic] which results in decreased expression of CXXC1 mRNA (PMID 39836092)
- [[sodium arsenite results in increased abundance of Arsenic] co-treated with [manganese chloride results in increased abundance of Manganese]] results in decreased expression of CXXC5 mRNA (PMID 39836092)
- [sodium arsenite results in increased abundance of Arsenic] which results in decreased expression of CXXC5 mRNA (PMID 39836092)
- [sodium arsenite results in increased abundance of Arsenic] which results in decreased expression of CYB561A3 mRNA (PMID 39836092)
- [sodium arsenate results in increased abundance of Arsenic] which results in decreased expression of CYB5A mRNA (PMID 32525701)
- [sodium arsenite results in increased abundance of Arsenic] which results in increased expression of CYB5D1 mRNA (PMID 39836092)
- [sodium arsenate results in increased abundance of Arsenic] which results in decreased expression of CYB5D2 mRNA (PMID 32525701)
- [[sodium arsenite results in increased abundance of Arsenic] co-treated with [manganese chloride results in increased abundance of Manganese]] results in decreased expression of CYB5D2 mRNA (PMID 39836092)
- [sodium arsenite results in increased abundance of Arsenic] which results in decreased expression of CYB5D2 mRNA (PMID 39836092)
- [[sodium arsenite results in increased abundance of Arsenic] co-treated with [manganese chloride results in increased abundance of Manganese]] results in increased expression of CYB5R1 mRNA (PMID 39836092)
- [sodium arsenite results in increased abundance of Arsenic] which results in increased expression of CYB5R1 mRNA (PMID 39836092)
- CYBA gene polymorphism affects the susceptibility to Arsenic (PMID 16076760)
- CYBA gene SNP affects the susceptibility to Arsenic (PMID 26220686)
- [[sodium arsenite results in increased abundance of Arsenic] co-treated with [manganese chloride results in increased abundance of Manganese]] results in increased expression of CYCS mRNA (PMID 39836092)
- [sodium arsenite results in increased abundance of Arsenic] which results in increased expression of CYCS mRNA (PMID 39836092)
- [sodium arsenate results in increased abundance of Arsenic] which results in decreased expression of CYFIP2 mRNA (PMID 32525701)
- [[sodium arsenite results in increased abundance of Arsenic] co-treated with [manganese chloride results in increased abundance of Manganese]] results in increased expression of CYLD mRNA (PMID 39836092)
- [sodium arsenite results in increased abundance of Arsenic] which results in increased expression of CYLD mRNA (PMID 39836092)
- CYP17A1 protein affects the metabolism of Arsenic (PMID 18682255)
- [Estradiol co-treated with [sodium arsenite results in increased abundance of Arsenic]] results in decreased expression of CYP19A1 mRNA (PMID 35747940)
- [Benzo(a)pyrene co-treated with [sodium arsenite results in increased abundance of Arsenic]] results in increased expression of CYP1A1 protein (PMID 32062438)
- [Estradiol co-treated with [sodium arsenite results in increased abundance of Arsenic]] results in increased expression of CYP1A1 mRNA (PMID 35747940)
- [[Industrial Waste results in increased abundance of Trace Elements] which results in increased abundance of Arsenic] which affects the expression of CYP1A1 mRNA (PMID 34083740)
- [Estradiol co-treated with [sodium arsenite results in increased abundance of Arsenic]] results in increased expression of CYP1A2 mRNA (PMID 35747940)
- [Estradiol co-treated with [sodium arsenite results in increased abundance of Arsenic]] results in increased expression of CYP1B1 mRNA (PMID 35747940)
- [sodium arsenate results in increased abundance of Arsenic] which results in decreased expression of CYP1B1 mRNA (PMID 32525701)
- [sodium arsenite results in increased abundance of Arsenic] which results in increased expression of CYP1B1 mRNA (PMID 35747940)
- Arsenic affects the reaction [Tretinoin results in increased expression of CYP26A1 mRNA] (PMID 18288313)
- NFE2L2 protein affects the reaction [Arsenic results in increased expression of CYP2B10 mRNA] (PMID 36720308)
- NR1I3 protein affects the reaction [Arsenic results in increased expression of CYP2B10 mRNA] (PMID 36720308)
- [sodium arsenate results in increased abundance of Arsenic] which results in decreased expression of CYP2C18 mRNA (PMID 32525701)
- [[sodium arsenite results in increased abundance of Arsenic] co-treated with [manganese chloride results in increased abundance of Manganese]] results in decreased expression of CYP2S1 mRNA (PMID 39836092)
- [Estradiol co-treated with [sodium arsenite results in increased abundance of Arsenic]] results in increased expression of CYP3A4 mRNA (PMID 35747940)
- [sodium arsenite results in increased abundance of Arsenic] which results in increased expression of CYP3A4 mRNA (PMID 35747940)
- [sodium arsenate results in increased abundance of Arsenic] which results in decreased expression of CYP3A5 mRNA (PMID 32525701)
- [sodium arsenate results in increased abundance of Arsenic] which results in decreased expression of CYP4F12 mRNA (PMID 32525701)
- [sodium arsenate results in increased abundance of Arsenic] which results in decreased expression of CYP4F22 mRNA (PMID 32525701)
- [sodium arsenite results in increased abundance of Arsenic] which results in decreased expression of CYP4V2 mRNA (PMID 39836092)
- [sodium arsenite results in increased abundance of Arsenic] which results in decreased expression of CYREN mRNA (PMID 39836092)
- [sodium arsenite results in increased abundance of Arsenic] which results in increased expression of CYS1 mRNA (PMID 39836092)
- [sodium arsenate results in increased abundance of Arsenic] which results in decreased expression of CYSRT1 mRNA (PMID 32525701)
- [[sodium arsenite results in increased abundance of Arsenic] co-treated with [manganese chloride results in increased abundance of Manganese]] results in decreased expression of CYTH1 mRNA (PMID 39836092)
- [sodium arsenite results in increased abundance of Arsenic] which results in decreased expression of CYTH1 mRNA (PMID 39836092)
- [[sodium arsenite results in increased abundance of Arsenic] co-treated with [manganese chloride results in increased abundance of Manganese]] results in decreased expression of CYTH2 mRNA (PMID 39836092)
- [sodium arsenite results in increased abundance of Arsenic] which results in decreased expression of CYTH2 mRNA (PMID 39836092)
- [[sodium arsenite results in increased abundance of Arsenic] co-treated with [manganese chloride results in increased abundance of Manganese]] results in decreased expression of CYTH3 mRNA (PMID 39836092)
- [sodium arsenite results in increased abundance of Arsenic] which results in decreased expression of CYTH3 mRNA (PMID 39836092)
- [sodium arsenate results in increased abundance of Arsenic] which results in increased expression of CYTOR mRNA (PMID 32525701)
- [sodium arsenate results in increased abundance of Arsenic] which results in decreased expression of CYYR1 mRNA (PMID 32525701)
- [[sodium arsenite results in increased abundance of Arsenic] co-treated with [manganese chloride results in increased abundance of Manganese]] results in decreased expression of CZIB mRNA (PMID 39836092)
- [sodium arsenate results in increased abundance of Arsenic] which results in decreased expression of DAAM1 mRNA (PMID 32525701)
- [[sodium arsenite results in increased abundance of Arsenic] co-treated with [manganese chloride results in increased abundance of Manganese]] results in decreased expression of DAAM1 mRNA (PMID 39836092)
- [sodium arsenite results in increased abundance of Arsenic] which results in decreased expression of DAAM1 mRNA (PMID 39836092)
- [sodium arsenate results in increased abundance of Arsenic] which results in increased expression of DAB2 mRNA (PMID 32525701)
- [[sodium arsenite results in increased abundance of Arsenic] co-treated with [manganese chloride results in increased abundance of Manganese]] results in decreased expression of DACT1 mRNA (PMID 39836092)
- [sodium arsenite results in increased abundance of Arsenic] which results in decreased expression of DACT1 mRNA (PMID 39836092)
- [sodium arsenite results in increased abundance of Arsenic] which results in decreased expression of DAG1 mRNA (PMID 39836092)
- [sodium arsenite results in increased abundance of Arsenic] which results in increased expression of DAP3 mRNA (PMID 39836092)
- [Palmitic Acid co-treated with Arsenic] affects the expression of DAPK1 mRNA (PMID 33736254)
- [sodium arsenate results in increased abundance of Arsenic] which results in decreased expression of DAPK1 mRNA (PMID 32525701)
- [sodium arsenite results in increased abundance of Arsenic] which results in increased expression of DAZAP2 mRNA (PMID 39836092)
- [sodium arsenate results in increased abundance of Arsenic] which results in decreased expression of DBI mRNA (PMID 32525701)
- [sodium arsenite results in increased abundance of Arsenic] which results in decreased expression of DBI mRNA (PMID 39836092)
- [sodium arsenite results in increased abundance of Arsenic] which results in decreased expression of DBNDD1 mRNA (PMID 39836092)
- [sodium arsenite results in increased abundance of Arsenic] which results in increased expression of DBNDD2 mRNA (PMID 39836092)
- [sodium arsenite results in increased abundance of Arsenic] which results in increased expression of DBR1 mRNA (PMID 39836092)
- [[sodium arsenite results in increased abundance of Arsenic] co-treated with [manganese chloride results in increased abundance of Manganese]] results in increased expression of DCAF13 mRNA (PMID 39836092)
- [sodium arsenite results in increased abundance of Arsenic] which results in increased expression of DCAF13 mRNA (PMID 39836092)
- [[sodium arsenite results in increased abundance of Arsenic] co-treated with [manganese chloride results in increased abundance of Manganese]] results in increased expression of DCAF4 mRNA (PMID 39836092)
- [sodium arsenite results in increased abundance of Arsenic] which results in increased expression of DCAF4 mRNA (PMID 39836092)
- [sodium arsenite results in increased abundance of Arsenic] which results in decreased expression of DCAKD mRNA (PMID 39836092)
- [sodium arsenate results in increased abundance of Arsenic] which results in increased expression of DCBLD2 mRNA (PMID 32525701)
- [[sodium arsenite results in increased abundance of Arsenic] co-treated with [manganese chloride results in increased abundance of Manganese]] results in decreased expression of DCLK2 mRNA (PMID 39836092)
- [sodium arsenite results in increased abundance of Arsenic] which results in decreased expression of DCLK2 mRNA (PMID 39836092)
- [[sodium arsenite results in increased abundance of Arsenic] co-treated with [manganese chloride results in increased abundance of Manganese]] results in decreased expression of DCLRE1B mRNA (PMID 39836092)
- [sodium arsenite results in increased abundance of Arsenic] which results in decreased expression of DCLRE1B mRNA (PMID 39836092)
- [sodium arsenite results in increased abundance of Arsenic] which results in increased expression of DCP1A mRNA (PMID 39836092)
- [sodium arsenite results in increased abundance of Arsenic] which results in decreased expression of DCP1B mRNA (PMID 39836092)
- [sodium arsenite results in increased abundance of Arsenic] which results in increased expression of DCPH1 mRNA (PMID 39836092)
- [[sodium arsenite results in increased abundance of Arsenic] co-treated with [manganese chloride results in increased abundance of Manganese]] results in increased expression of DCTPP1 mRNA (PMID 39836092)
